The role of the opposing activities of RNF8-RNF168 (ubiquitination) and OTUB2 (deubiquitination)
Opposing roles of RNF8/RNF168 and deubiquitinating enzymes in ubiquitination-dependent DNA double-strand break response signaling and DNA-repair pathway choice. Shinichiro Nakada. J Radiat Res. 2016 Aug;57(Suppl 1):i33-i40. PMC4990112, F5

The role of the opposing activities of RNF8-RNF168 (ubiquitination) and OTUB2 (deubiquitination). (A) OTUB2 fine-tunes RNF8-dependent ubiquitination and suppresses the recruitment of excessive RNF168, RAP80 and 53BP1 to DSB sites, enabling the proper choice of DNA-repair pathway. (B) Accelerated RNF8-dependent ubiquitination results in excessive accumulation of RNF168, RAP80 and 53BP1, in turn promoting NHEJ and suppressing HR. Ub: ubiquitin.

Possible Homo sapiens genes, matched automatically to the figure's text: DLX4, OTUB2, RNF8, TRIM31, LRPAP1
